Caption: Gene expression changes in the NF-κB pathway in triple-negative breast cancer. ECM = extracellular matrix.
Paper: Exploring Molecular Pathways of Triple-Negative Breast Cancer. Valeria Ossovskaya, et al. Genes Cancer. 2011 Sep;2(9):870-879. PMC3352156, F1
Pathway figure: Gene expression changes in the NFKB pathway in triple-negative breast cancer
